UMP biosynthesis via de novo pathway in Psychrobacter sp. (strain TAD1)

Class: Pyrimidine metabolism

Sub-pathway: (S)-dihydroorotate from bicarbonate
Step 2 of 3: Aspartate carbamoyltransferase catalytic subunit, gene pyrB, UniProt Q934T0, EC 2.1.3.2
  carbamoyl phosphate + L-aspartate = N-carbamoyl-L-aspartate + phosphate + H(+) [RHEA:20013]
  Function: Catalyzes the condensation of carbamoyl phosphate and aspartate to form carbamoyl aspartate and inorganic phosphate, the committed step in the de novo pyrimidine nucleotide biosynthesis pathway.
  Evidence for the pathway: by sequence model
